Curated lipid reactions of one Homo sapiens enzyme (SwissLipids):

1. 1 chenodeoxycholate + 1 UDP-alpha-D-glucuronate => 1 UDP + 1 chenodeoxycholoyl-24-O-(beta-D-glucuronate) (RHEA:52941)
2. 1 hyodeoxycholate + 1 UDP-alpha-D-glucuronate => 1 H+ + 1 hyodeoxycholate 6-O-(beta-D-glucuronate) + 1 UDP (RHEA:52965)
3. 1 UDP-alpha-D-glucuronate + 1 hyocholate => 1 UDP + 1 hyocholoyl-24-O-(beta-D-glucuronate) (RHEA:52961)
4. 1 UDP-alpha-D-glucuronate + 1 lithocholate => 1 lithocholoyl-24-O-(beta-D-glucuronate) + 1 UDP (RHEA:52953)
5. 1 UDP-alpha-D-glucuronate + 1 deoxycholate => 1 UDP + 1 deoxycholoyl-24-O-(beta-D-glucuronate) (RHEA:52949)
6. 1 cholate + 1 UDP-alpha-D-glucuronate => 1 choloyl-24-O-(beta-D-glucuronate) + 1 UDP (RHEA:52945)

This is UGT2A2 {ECO:0000312|HGNC:HGNC:28183} (UDP-glucuronosyltransferase 2A2, P0DTE5), Homo sapiens.